RHEA:84495: (2E,5Z,8Z,11Z,14Z,17Z)-eicosahexaenoyl-CoA = (3E,5Z,8Z,11Z,14Z,17Z)-eicosahexaenoyl-CoA

Left side:
- (2E,5Z,8Z,11Z,14Z,17Z)-eicosahexaenoyl-CoA [(2E,5Z,8Z,11Z,14Z,17Z)-icosahexaenoyl-CoA(4−)]: CHEBI:187901; formula C41H58N7O17P3S, charge -4; SMILES CC/C=C\C/C=C\C/C=C\C/C=C\C/C=C\C/C=C/C(=O)SCCNC(=O)CCNC(=O)[C@H](O)C(C)(C)COP(=O)([O-])OP(=O)([O-])OC[C@H]1O[C@@H](n2cnc3c(N)ncnc32)[C@H](O)[C@@H]1OP(=O)([O-])[O-]
Right side:
- (3E,5Z,8Z,11Z,14Z,17Z)-eicosahexaenoyl-CoA [(3E,5Z,8Z,11Z,14Z,17Z)-icosahexaenoyl-CoA(4−)]: CHEBI:233700; formula C41H58N7O17P3S, charge -4; SMILES CC/C=C\C/C=C\C/C=C\C/C=C\C/C=C\C=C\CC(=O)SCCNC(=O)CCNC(=O)[C@H](O)C(C)(C)COP(=O)([O-])OP(=O)([O-])OC[C@H]1O[C@@H](n2cnc3c(N)ncnc32)[C@H](O)[C@@H]1OP(=O)([O-])[O-]
Reaction SMILES (left to right): CC/C=C\C/C=C\C/C=C\C/C=C\C/C=C\C/C=C/C(=O)SCCNC(=O)CCNC(=O)[C@H](O)C(C)(C)COP(=O)([O-])OP(=O)([O-])OC[C@H]1O[C@@H](N2C=NC3=C2N=CN=C3N)[C@H](O)[C@@H]1OP(=O)([O-])[O-]>>CC/C=C\C/C=C\C/C=C\C/C=C\C/C=C\C=C\CC(=O)SCCNC(=O)CCNC(=O)[C@H](O)C(C)(C)COP(=O)([O-])OP(=O)([O-])OC[C@H]1O[C@@H](N2C=NC3=C2N=CN=C3N)[C@H](O)[C@@H]1OP(=O)([O-])[O-]
Status: preliminary, chemically balanced.
Comment: Inferred from experimental evidence in parent RHEA:45228.
Specific form of: a (3E)-enoyl-CoA = a 4-saturated (2E)-enoyl-CoA (RHEA:45228)

Literature: PMID:10760462, PMID:35951481
